cisapride
Type: synthetic organic, approved drug

Targets:
- 5-HT4 receptor [Htr4] (agonist, full agonist; pKi 7.5; mouse; PMID 8946946)
- 5-HT4 receptor [Htr4] (agonist, partial agonist; pKi 6.8-8.0; rat; PMID 8813606, 9225293)
- 5-HT4 receptor [HTR4] (agonist, partial agonist; pKi 6.4-7.4; human; PMID 9349523, 7796807, 10646498, 11218067, 10683202, 11030734)
- 5-HT7 receptor [Htr7] (agonist, full agonist; pKi 5.8; mouse; PMID 8394987)
- Kv11.1 [KCNH2] (channel blocker; pIC50 7.4; human; PMID 9395068)
- Kv11.1 [KCNH2] (channel blocker; pIC50 8.0; human; PMID 40257122)